Schematic that demonstrates the involvement of TG2 in TGFB1-mediated EndMT and its role in capillary rarefaction
The functional relationship between transglutaminase 2 and transforming growth factor β1 in the regulation of angiogenesis and endothelial–mesenchymal transition. Zhuo Wang, et al. Cell Death Dis. 2017 Sep;8(9):e3032. PMC5636968, F7

Schematic that demonstrates the involvement of TG2 in TGFβ1-mediated EndMT and its role in capillary rarefaction. Following tissue insult, increases in fibrotic cytokines such as TGFβ1 has a key role in inducing EndMT. TG2 regulates TGFβ1-mediated EndMT via the Smad2/3 signalling pathway. During EndMT, endothelial cells lose their endothelial phenotype (including their tight junctions) and develop a mesenchymal phenotype (such as increased FN deposition and αSMA expression) to become myofibroblast-like cells. Induction of myofibroblasts from endothelial cells leads to capillary rarefaction and the laying down of a disrupted fibrotic matrix leading to organ fibrosis

Candidate Homo sapiens genes, from OCR of the figure and alias matching: TGFB1, TGFB2, TGFB3, TG
